Undecaprenyl diphosphate galactose (cpd29727) in ModelSEED biochemistry

BiGG udcpg

Formed in:
- UDP-galactose + di-trans,poly-cis-Undecaprenyl phosphate <=> UMP + Undecaprenyl diphosphate galactose (rxn30536)
Consumed in:
- dTDP-rhamnose + Undecaprenyl diphosphate galactose <=> H+ + dTDP + Undecaprenyl diphosphate galactose-rhamnose (rxn30538)